Category: NIMA related kinase family
Organism: Homo sapiens
Source: HGNC, mainclass

Members (11):
NEK1, NEK10, NEK11, NEK2, NEK3, NEK4, NEK5, NEK6, NEK7, NEK8, NEK9